Role of STAT3 in lung cancer
Role of STAT3 in lung cancer. Pranabananda Dutta, et al. JAKSTAT. 2014;3(4):e999503. PMC4580090, F1

Role of STAT3 in lung cancer. In lung cancer cells, STAT3 can be activated by EGFR, JAK2, Src, IL6, or others. Negative regulators of STAT3 include SOCS, PIAS, Protein tyrosine phosphatases, and miRNAs. In the canonical pathway, activated STAT3 is phosphorylated at Tyr705 and functions as a transcription factor, inducing downstream target genes that are important for cell proliferation, induction of angiogenesis, prevention of apoptosis, evasion of host immune surveillance, or cancer stem cell self-renewal. Potential non-canonical functions of STAT3 may also operate in lung cancer cells. See text for more details.

Automatic matches of the figure's words to Homo sapiens gene names (unchecked): EGFR, JAK2, SRC, IL6, STAT3
